RIG-I-like receptor signaling pathway
Discrimination of cytosolic self and non-self RNA by RIG-I-like receptors. Charlotte Lässig, et al. J Biol Chem. 2017 Jun 2;292(22):9000-9009. PMC5454087, F2

RIG-I-like receptor signaling pathway. The three human RIG-I-like receptors RIG-I, MDA5, and LGP2 detect foreign cytosolic double-stranded (ds) RNA, as for example released from entering RNA viruses, and induce an immune response to fight off the infection. In the absence of RNA ligands, signaling by RIG-I and MDA5 is prevented by shielding 2CARD from cytosolic interaction partners. 1, upon RNA detection both RIG-I and MDA5 release their 2CARD signaling module. RIG-I preferentially binds to nonmethylated dsRNA ends containing 5′-tri- or -diphosphates and further needs ATP to eject 2CARD. MDA5, in contrast, cooperatively binds to long dsRNA and forms filaments that are probably stabilized or seeded by LGP2. 2, each four released 2CARD modules of RIG-I or MDA5 subsequently assemble into tetramers and are stabilized by polyubiquitination or ubiquitin binding. 3, RLR 2CARD tetramerization, in turn, triggers the oligomerization of the RLR adapter protein MAVS. MAVS is distributed on the outer mitochondrial membrane but polymerizes into long filaments if seeded by 2CARD protomers. 4, this brings together many interaction sites of downstream factors within the MAVS unstructured region and activates a signaling cascade that leads to the expression of type I interferons or other cytokines and sets the cell into an antiviral state.

Automatic matches of the figure's words to Homo sapiens gene names (unchecked): MAVS, DHX58, IFIH1
